Shows the role of the FOXO signaling pathway and SOD1 in vascular dementia
Targeting vascular dementia: Molecular docking and dynamics of natural ligands against neuroprotective proteins. Zhizhong Wang, et al. PLoS One. 2025;20(10). PMC12488027, F5

Automatic matches of the figure's words to Homo sapiens gene names (unchecked): MDM2, INS, INSR, ATM, KLF2
